Regulon: MetJ regulon
Species: Erwinia carotovora subsp. atroseptica SCRI1043
Database: RegPrecise 3
Biological process: Methionine metabolism; Methionine biosynthesis
Effector: S-adenosylmethionine
Regulator family: MetJ
Regulator locus tag: ECA4253
Regulog: MetJ - Enterobacteriales
Regulator type: Transcription factor
Regulation mode: repressor
Size: 25 genes in 17 operons
Method: comparative genomics reconstruction; positions are relative to the first gene's start codon

Regulated operons:
Operon metE2
  Site: AGACGTCC-(0)-AGATGGCT at -126 (score 6.6)
  metE2 (ECA1113): Methionine synthase II, vitamin-B12 independent (EC 2.1.1.14)
Operon mmuP-mmuM
  Site: GGAAGTCT-(0)-AAACGTCT at -87 (score 6.9)
  mmuP (ECA2798): S-methylmethionine transporter
  mmuM (ECA2797): Homocysteine S-methyltransferase (EC 2.1.1.10)
Operon mtnA
  Site: AAACGTTC-(0)-GGACGTCT at -77 (score 6.5)
  mtnA (ECA3477): Methylthioribose-1-phosphate isomerase (EC 5.3.1.23)
Operon mtnB-mtnC-mtnD
  Site: GGACGTTT-(0)-AAATGGCT at -105 (score 6.3)
  mtnB (ECA3487): Methylthioribulose-1-phosphate dehydratase (EC 4.2.1.109)
  mtnC (ECA3486): 2,3-diketo-5-methylthiopentyl-1-phosphate enolase-phosphatase (EC 3.1.3.77)
  mtnD (ECA3485): 1,2-dihydroxy-3-keto-5-methylthiopentene dioxygenase (EC 1.13.11.54)
Operon metJ
  Site: AGACATCT-(0)-AAACTTCT at -110 (score 6.3)
  metJ (ECA4253): S-adenosylmethionine-responsive transcriptional repressor MetJ
Operon metE
  Site: AAACATCT-(0)-GGACGGCT at -32 (score 6.2)
  metE (ECA0181): 5-methyltetrahydropteroyltriglutamate--homocysteine methyltransferase (EC 2.1.1.14)
Operon metA
  Site: GGATGTCT-(0)-AAACGTTT at -43 (score 6.9)
  metA (ECA3992): Homoserine O-succinyltransferase (EC 2.3.1.46)
Operon mtnK
  Site: AGATGTAT-(0)-AGACGTCC at -65 (score 6.9)
  mtnK (ECA3476): 5-methylthioribose kinase (EC 2.7.1.100)
Operon metN-metI-metQ
  Site: AGCCGTCT-(0)-AGACGCCC at -87 (score 5.8)
  metN (ECA3524): Methionine ABC transporter ATP-binding protein
  metI (ECA3525): Methionine ABC transporter permease protein
  metQ (ECA3526): Methionine ABC transporter substrate-binding protein
Operon metR
  Site: AGCCGTCC-(0)-AGATGTTT at -88 (score 6.2)
  metR (ECA0180): Homocysteine-responsive transcriptional regulator of methionine metabolism, LysR family
Operon metB-metL
  Site: AGAAGTTT-(0)-AGATGTCT at -92 (score 7.1)
  metB (ECA4252): Cystathionine gamma-synthase (EC 2.5.1.48)
  metL (ECA4251): Aspartokinase (EC 2.7.2.4) / Homoserine dehydrogenase (EC 1.1.1.3)
Operon metF
  Site: AGACGTCT-(0)-AAACGTAT at -65 (score 7.3)
  metF (ECA4244): 5,10-methylenetetrahydrofolate reductase (EC 1.5.1.20)
Operon mtnX-mtnY
  Site: AGCTGTAT-(0)-TAAATTCT at -82 (score 4.7)
  mtnX (ECA2719): Predicted methylthioribose ABC transporter, ATP-binding protein
  mtnY (ECA2720): Predicted methylthioribose ABC transporter, permease protein
Operon mtnZ-COG5276
  Site: AGACATCC-(0)-AGACATAA at -100 (score 5.1)
  mtnZ (ECA1405): Predicted methylthioribose ABC transporter, substrate-binding protein
  COG5276 (ECA1404): Hypothetical protein, COG5276 family
Operon btuB
  Site: AGAAGTCT-(0)-AGACTTCC at -393 (score 6.1)
  btuB (ECA4238): TonB-dependent outer membrane transporter for vitamin B12
Operon metK
  Site: AGATGTTA-(0)-ATCCGTCT at -71 (score 4.9)
  metK (ECA3920): S-adenosylmethionine synthetase (EC 2.5.1.6)
Operon mtnE
  Site: AAACGTCC-(0)-AAGCGTCT at -83 (score 6.1)
  mtnE (ECA3488): Methionine aminotransferase
